# spore germination protein Q
KEGG ortholog K06305
Symbol: gerQ

## Functional classification
* KEGG Orthology (KO) > Not Included in Pathway or Brite > Unclassified: signaling and cellular processes > Cell growth

## Genes in model organisms
* Bacillus subtilis subsp. subtilis 168: ywdL

## References
* Monroe A and Setlow P. Localization of the transglutaminase cross-linking sites in the Bacillus subtilis spore coat protein GerQ. J Bacteriol 188:7609-16 (2006) doi:10.1128/JB.01116-06
* Ragkousi K et al. Identification of a new gene essential for germination of Bacillus subtilis spores with Ca2+-dipicolinate. J Bacteriol 185:2315-29 (2003) doi:10.1128/JB.185.7.2315-2329.2003
